NTNG2 (netrin G2)
Signalling relations curated in SPIKE. Organism: Homo sapiens.

Interacts with: EWSR1 (IP) [PMID 16189514, 16713569]